An enzyme

## Reaction
- (S)-limonene + [reduced NADPH---hemoprotein reductase] + O2 = (-)-trans-carveol + [oxidized NADPH---hemoprotein reductase] + H2O

## Reactions in KEGG
- (S)-Limonene + Oxygen + [Reduced NADPH---hemoprotein reductase] <=> (-)-trans-Carveol + [Oxidized NADPH---hemoprotein reductase] + H2O (R02468)

## Substrates
- (S)-limonene; [reduced NADPH---hemoprotein reductase]; O2

## Products
- (-)-trans-carveol; [oxidized NADPH---hemoprotein reductase]; H2O

## Pathways
- Monoterpenoid biosynthesis (map00902)
- Limonene and pinene degradation (map00903)
- Microbial metabolism in diverse environments (map01120)

Name of this enzyme: (S)-limonene 6-monooxygenase
EC 1.14.14.51
Class: Oxidoreductases > Acting on paired donors, with incorporation or reduction of molecular oxygen > With reduced flavin or flavoprotein as one donor, and incorporation of one atom of oxygen into the other donor
Systematic name: (S)-limonene,[reduced NADPH---hemoprotein reductase]:oxygen oxidoreductase (6-hydroxylating)
Also called: (-)-limonene 6-hydroxylase; (-)-limonene 6-monooxygenase; (-)-limonene,NADPH:oxygen oxidoreductase (6-hydroxylating)

## Comment
- A cytochrome P-450 (heme thiolate) enzyme. The enzyme participates in the biosynthesis of (-)-carvone, which is responsible for the aroma of spearmint.

## Orthologs
- cytochrome P450 family 2 subfamily C9 (CYP2C9, K17719): human CYP2C9
- limonene hydroxylase (K14732)
- (S)-limonene 6-monooxygenase (CYP71D18, K07381)
- cytochrome P450 family 2 subfamily C19 (CYP2C19, K17721): human CYP2C19

## History
- EC 1.14.14.51 created 1992 as EC 1.14.13.48, modified 2003, transferred 2017 to EC 1.14.14.51

## References
- Karp F et al. Monoterpene biosynthesis: specificity of the hydroxylations of (-)-limonene by enzyme preparations from peppermint (Mentha piperita), spearmint (Mentha spicata), and perilla (Perilla frutescens) leaves. Arch Biochem Biophys 276:219-26 (1990) PMID:2297225
